Pathway figure: Signaling schematic depicting our hypothesis of how adenosine regulates HCASMC cell-cycle progression
Paper: Adenosine Attenuates Human Coronary Artery Smooth Muscle Cell Proliferation By Inhibiting Multiple Signaling Pathways that Converge on Cyclin D. Raghvendra K. Dubey, et al. Hypertension. ;66(6):1207-1219. PMC4644125, F1

Caption: Signaling schematic depicting our hypothesis of how adenosine regulates HCASMC cell-cycle progression. Extracellular mitogens activate classical signal transduction pathways that ultimately phosphorylate (and thus activate) ERK1/2 and Akt. ERK1/2 is well known to increase expression of cyclin D (G1 phase cyclin). Phosphorylated Akt activates a signal transduction pathway that stabilizes Skp2, which is the F-box protein of SCFSkp2 ubiquitin ligase that polyubiquitinates p27Kip1 and thus accelerates the degradation of p27Kip1. Removal of p27Kip1 de-inhibits cyclin D activity. Cyclin D activates cyclin-dependent kinases 4 and 6 to hyper-phosphorylate retinoblastoma protein (Rb), thus releasing the transcription factor E2F and allowing increased expression of G1/S and S phase cyclins. G1/S and S phase cyclins then drive the cell cycle forward to complete mitogensis and cytokinesis (cell proliferation). Adenosine stimulates A2B receptors that are positively coupled to adenylyl cyclase, which increases the formation cAMP and activates protein kinase A. Protein kinase A decreases expression of Skp2 and inhibits phosphorylation of Akt, resulting in increased levels of p27Kip1 which reduce cyclin D activity. Protein kinase A also inhibits phosphorylation of ERK1/2 which reduces cyclin D expression. This PKA-induced signaling converges at cyclin D. This results in inhibition of Rb hyper-phosphorylation, and hypophophorylated Rb can now bind E2F and prevent this transcription factor from increasing the expression of G1/S and S phase cyclins.
